Organism: Homo sapiens
Source: CORUM
Cell line: brain
Purification: anti tag coimmunoprecipitation; pull down
Reference: PMID 12297508

Subunits (3):
- PSEN1 (presenilin 1): Presenilin-1
- NCSTN (nicastrin): Nicastrin
- APH1A (aph-1A gamma-secretase subunit): Gamma-secretase subunit APH-1A

Complex: APH1A-PSEN1-NCSTN complex
Presenilin, nicastrin and mAPH1a are essential components of the gamma-secretase complex that is required for the intramembrane proteolysis of membrane proteins including the amyloid-beta precursor protein (APP) and Notch. The authors use the splice variant mAPH-1a-L for experiments.
Functions: plasma membrane; ubiquitin-dependent protein catabolic process; Notch signaling pathway; proteasome-mediated ubiquitin-dependent protein catabolic process
